Reaction: S-adenosyl-L-homocysteine (MNXM1102167) + 2-heptyl-1-methoxy-4(1H)-quinolinone (MNXM1120471) + H(+) (MNXM1) = S-adenosyl-L-methionine (MNXM1363767) + 2-heptyl-1-hydroxy-4(1H)-quinolinone (MNXM1364478)
Mass and charge balanced.
Compounds:
- S-adenosyl-L-homocysteine (MNXM1102167; chebi:57856), C14H20N6O5S, charge 0, SMILES NC1=NC=NC2=C1N=CN2[C@@H]1O[C@H](CSCC[C@H]([NH3+])C(=O)[O-])[C@@H](O)[C@H]1O
- 2-heptyl-1-methoxy-4(1H)-quinolinone (MNXM1120471; chebi:157769), C17H23NO2, charge 0, SMILES CCCCCCCC1=CC(=O)C2=C(C=CC=C2)N1OC
- H(+) (MNXM1; mnx:PROTON), H, charge 1, SMILES [H+]
- S-adenosyl-L-methionine (MNXM1363767; chebi:59789), C15H23N6O5S, charge 1, SMILES C[S+](CC[C@H]([NH3+])C(=O)[O-])C[C@H]1O[C@@H](N2C=NC3=C2N=CN=C3N)[C@H](O)[C@@H]1O
- 2-heptyl-1-hydroxy-4(1H)-quinolinone (MNXM1364478; chebi:157768), C16H21NO2, charge 0, SMILES CCCCCCCC1=CC(=O)C2=C(C=CC=C2)N1O

The same reaction in each source database:
- MetaCyc: S-adenosyl-L-methionine + 2-heptyl-1-hydroxy-4(1H)-quinolinone => S-adenosyl-L-homocysteine + 2-heptyl-1-methoxyquinolin-4(1H)-one + H+
- Rhea: 2-heptyl-1-hydroxy-4(1H)-quinolinone + S-adenosyl-L-methionine = 2-heptyl-1-methoxy-4(1H)-quinolinone + S-adenosyl-L-homocysteine + H(+)

Names: 2-heptyl-1-hydroxyquinolin-4(1H)-one methyltransferase
EC numbers: 2.1.1.374 (2-heptyl-1-hydroxyquinolin-4(1H)-one methyltransferase)
Source identifiers: MetaCyc RXN-22019, Rhea 65924
MetaNetX MNXR194524
